Terpenoid backbone biosynthesis

ModelSEED model template for mycobacteria. Each reaction is followed by the functional roles that bring it into a model.

2 NAD + CoA + Mevalonic acid <=> 2 NADH + 2 H+ + HMG-CoA (rxn01500; conditional)
  requires: hydroxymethylglutaryl-CoA reductase (EC 1.1.1.88)
2 NADPH + 2 H+ + HMG-CoA => 2 NADP + CoA + Mevalonic acid (rxn01501; conditional)
  requires: 3-hydroxy-3-methylglutaryl-coenzyme A reductase (EC 1.1.1.34) OR hydroxymethylglutaryl-CoA reductase (NADPH) (EC 1.1.1.34)
ATP + Mevalonic acid <=> ADP + H+ + 5-phosphomevalonate (rxn01607; conditional)
  requires: Mevalonate kinase (EC 2.7.1.36)
ATP + H+ + 5-phosphomevalonate <=> ADP + 5-diphosphomevalonate (rxn02322; conditional)
  requires: Phosphomevalonate kinase (EC 2.7.4.2)
ATP + 5-diphosphomevalonate => ADP + Phosphate + CO2 + H+ + Isopentenyldiphosphate (rxn00829; conditional)
  requires: Diphosphomevalonate decarboxylase (EC 4.1.1.33)
Isopentenyldiphosphate <=> DMAPP (rxn00830; conditional)
  requires: Isopentenyl-diphosphate delta-isomerase (EC 5.3.3.2) OR Isopentenyl-diphosphate delta-isomerase, FMN-dependent (EC 5.3.3.2)
Isopentenyldiphosphate + DMAPP => PPi + Geranyldiphosphate (rxn01213; conditional)
  requires: (2E,6E)-farnesyl diphosphate synthase (EC 2.5.1.10) AND Geranylgeranyl diphosphate synthase (EC 2.5.1.29) AND Octaprenyl diphosphate synthase (EC 2.5.1.90) AND Dimethylallyltransferase (EC 2.5.1.1)
Isopentenyldiphosphate + Geranyldiphosphate => PPi + Farnesyldiphosphate (rxn01466; conditional)
  requires: Solanesyl diphosphate synthase (EC 2.5.1.11) OR ((2E,6E)-farnesyl diphosphate synthase (EC 2.5.1.10) AND Geranylgeranyl diphosphate synthase (EC 2.5.1.29) AND Octaprenyl diphosphate synthase (EC 2.5.1.90) AND Dimethylallyltransferase (EC 2.5.1.1)) OR (2E,6E)-farnesyl diphosphate synthase (EC 2.5.1.10)
Isopentenyldiphosphate + Farnesyldiphosphate => PPi + Geranylgeranyl diphosphate (rxn01486; conditional)
  requires: Octaprenyl diphosphate synthase (EC 2.5.1.90) OR Solanesyl diphosphate synthase (EC 2.5.1.11) OR Geranylgeranyl diphosphate synthase (EC 2.5.1.29) OR Heptaprenyl diphosphate synthase component II (EC 2.5.1.30) OR Heptaprenyl diphosphate synthase component I (EC 2.5.1.30)
3 NADPH + 3 H+ + Geranylgeranyl diphosphate <=> 3 NADP + Phytyl diphosphate (rxn01487; conditional)
CTP + H+ + 2-C-methyl-D-erythritol4-phosphate <=> PPi + 4--cytidine5-diphospho-2-C-methyl-D-erythritol (rxn03907; conditional)
  requires: 2-C-methyl-D-erythritol 4-phosphate cytidylyltransferase (EC 2.7.7.60)
ATP + 4--cytidine5-diphospho-2-C-methyl-D-erythritol <=> ADP + H+ + 2-phospho-4--cytidine5-diphospho-2-C-methyl-D-erythritol (rxn03908; conditional)
  requires: 4-diphosphocytidyl-2-C-methyl-D-erythritol kinase (EC 2.7.1.148)
Pyruvate + H+ + Glyceraldehyde3-phosphate => CO2 + 1-deoxy-D-xylulose5-phosphate (rxn03909; conditional)
  requires: 1-deoxy-D-xylulose 5-phosphate synthase (EC 2.2.1.7) OR 1-deoxy-D-xylulose-5-phosphate synthase (EC 2.2.1.7)
NADP + 2-C-methyl-D-erythritol4-phosphate <=> NADPH + H+ + 1-deoxy-D-xylulose5-phosphate (rxn03958; conditional)
  requires: 1-deoxy-D-xylulose 5-phosphate reductoisomerase (EC 1.1.1.267) OR 1-deoxy-D-xylulose-5-phosphate reductoisomerase (EC 1.1.1.267)
2-phospho-4--cytidine5-diphospho-2-C-methyl-D-erythritol <=> CMP + 2-C-methyl-D-erythritol2-4-cyclodiphosphate (rxn03910; conditional)
  requires: 2-C-methyl-D-erythritol 2,4-cyclodiphosphate synthase (EC 4.6.1.12)
NADPH + H+ + 1-Hydroxy-2-methyl-2-butenyl 4-diphosphate => H2O + NADP + Isopentenyldiphosphate (rxn04113; conditional)
  requires: 4-hydroxy-3-methylbut-2-enyl diphosphate reductase (EC 1.17.1.2)
7 Isopentenyldiphosphate + trans,trans,cis-Geranylgeranyl diphosphate => 7 PPi + Bactoprenyl diphosphate (rxn04308; conditional)
NADPH + H+ + 1-Hydroxy-2-methyl-2-butenyl 4-diphosphate => H2O + NADP + DMAPP (rxn04996; conditional)
  requires: 4-hydroxy-3-methylbut-2-enyl diphosphate reductase (EC 1.17.1.2)
DMAPP <=> PPi + Isoprene (rxn11733; conditional)
NADH + H+ + 1-Hydroxy-2-methyl-2-butenyl 4-diphosphate => H2O + NAD + DMAPP (rxn08352; conditional)
  requires: 4-hydroxy-3-methylbut-2-enyl diphosphate reductase (EC 1.17.1.2)
2 Isopentenyldiphosphate + DMAPP => 2 PPi + (2Z,6Z)-Farnesyl diphosphate (rxn16477; gapfilling)
NADH + H+ + 1-Hydroxy-2-methyl-2-butenyl 4-diphosphate => H2O + NAD + Isopentenyldiphosphate (rxn08756; conditional)
  requires: 4-hydroxy-3-methylbut-2-enyl diphosphate reductase (EC 1.17.1.2)
8 Isopentenyldiphosphate + Farnesyldiphosphate <=> 8 PPi + Bactoprenyl diphosphate (rxn09345; conditional)
  requires: Undecaprenyl diphosphate synthase (EC 2.5.1.31)
ATP + Isopentenyl phosphate <=> ADP + Isopentenyldiphosphate (rxn20839; gapfilling)
7 Isopentenyldiphosphate + Farnesyldiphosphate <=> 7 PPi + all trans Decaprenyl diphosphate (rxn10785; conditional)
S-Adenosyl-L-methionine + Protein C-terminal S-farnesyl-L-cysteine <=> S-Adenosyl-homocysteine + Protein C-terminal S-farnesyl-L-cysteine methyl ester (rxn06710; conditional)
Protein C-terminal S-farnesyl-L-cysteine methyl ester <=> Farnesylcysteine (rxn16688; gapfilling)
H2O + O2 + Farnesylcysteine => H2O2 + L-Cysteine + 2-trans,6-trans-Farnesal (rxn16406; gapfilling)
3 Isopentenyldiphosphate + Farnesyldiphosphate <=> 3 PPi + all-trans-Hexaprenyl diphosphate (rxn13477; conditional)
H2O + Farnesyldiphosphate <=> PPi + 2-trans,6-trans-Farnesol (rxn14080; conditional)
2-trans,6-trans-Farnesol => 2 H+ + 2-trans,6-trans-Farnesal (rxn16689; gapfilling)
Isopentenyldiphosphate <=> PPi + H+ + Rubber (rxn15434; gapfilling)
PPi + Dehydrodolichol diphosphate => Isopentenyldiphosphate + Farnesyldiphosphate (rxn15542; gapfilling)
7 Isopentenyldiphosphate + (2Z,6E)-Farnesyl diphosphate => 7 PPi + (2Z,6Z,10Z,14Z,18Z,22Z,26Z,30Z,34E)-Decaprenyl diphosphate (rxn16106; gapfilling)
2 Isopentenyldiphosphate + Geranylgeranyl diphosphate => 2 PPi + all-trans-Hexaprenyl diphosphate (rxn16107; gapfilling)
4 Isopentenyldiphosphate + Farnesyldiphosphate => 4 PPi + all-trans-Heptaprenyl diphosphate (rxn16108; gapfilling)
7 Isopentenyldiphosphate + Geranyldiphosphate => 7 PPi + Solanesyl diphosphate (rxn16110; gapfilling)
5 Isopentenyldiphosphate + Geranylgeranyl diphosphate => 5 PPi + Solanesyl diphosphate (rxn16111; gapfilling)
7 Isopentenyldiphosphate + Geranylgeranyl diphosphate => 7 PPi + tritrans,heptacis-Undecaprenyl diphosphate (rxn16578; gapfilling)
H+ + Isopentenyldiphosphate + (2Z,6E)-Farnesyl diphosphate => PPi + trans,polycis-Polyprenyl diphosphate (rxn16579; gapfilling)
Farnesyldiphosphate + Protein-cysteine => PPi + S-Farnesyl protein (rxn16685; gapfilling)
H2O + S-Farnesyl protein <=> Peptide + Protein C-terminal S-farnesyl-L-cysteine (rxn16686; gapfilling)
H+ + Methanol + Protein C-terminal S-farnesyl-L-cysteine <=> H2O + Protein C-terminal S-farnesyl-L-cysteine methyl ester (rxn16687; gapfilling)
CTP + 2-trans,6-trans-Farnesol => H+ + CDP + trans,trans-Farnesyl phosphate (rxn16690; gapfilling)
CTP + trans,trans-Farnesyl phosphate <=> CDP + Farnesyldiphosphate (rxn16691; gapfilling)